Ligand: Il3
Organism: Mus musculus
Protein name: Interleukin-3

Receptors in cell-cell communication lists:
- Il3ra (Interleukin-3 receptor subunit alpha): listed by Baccin 2020, Cain 2020, CellTalkDB, Ding 2016, Yuzwa 2016; Interleukin; secreted ligand; curators' verdict: not expressed; PMID 29374162, 11700046, 9278420, 8649415
- Csf2rb (Cytokine receptor common subunit beta): listed by Cain 2020, Ding 2016, Yuzwa 2016
- Csf2rb2 (Interleukin-3 receptor class 2 subunit beta): listed by Baccin 2020, CellTalkDB, ConnectomeDB2025; Interleukin; secreted ligand; curators' verdict: not expressed; PMID 1730686, 1777419, 1833064
- Il2ra (Interleukin-2 receptor subunit alpha): listed by CellTalkDB; PMID 29685196
- Il3ra+Csf2rb: listed by CellChatDB v2; IL4 signalling; secreted signaling; KEGG: mmu04060
- Il4ra: listed by CellTalkDB; PMID 23071691